Complex: p18-p14-Mp1 complex
Species: Mus musculus
Database: CORUM
Description: Experiments were done in mouse embryonic fibroblasts (MEFs). The authors showed that p18 specifically binds to the p14-MP1 complex, a scaffold for MEK1. Further results indicated that p18 serves as a functional component of the MEK-ERK pathway by anchoring the p14-MP1-MEK complex to late endosomes.
Functions: vacuolar transport; MAPK cascade; endosome organization; endosome
Purification: tandem affinity purification
Reference: PMID 19177150

Subunits (3):
- Lamtor2 (late endosomal/lysosomal adaptor, MAPK and MTOR activator 2): Ragulator complex protein LAMTOR2
- Lamtor3 (late endosomal/lysosomal adaptor, MAPK and MTOR activator 3): Ragulator complex protein LAMTOR3
- Lamtor1 (late endosomal/lysosomal adaptor, MAPK and MTOR activator 1): Ragulator complex protein LAMTOR1
